Curated chemical-gene interactions, Comparative Toxicogenomics Database (part 1 of 2)
Organism: Mus musculus

The compound results in decreased expression of mRNA:
- Abca2, Arhgdia, Cct7, Efs, Eif4b, Map2, Mat2a, Morf4l1, Ndrg4, Nedd4l, Pacsin1, Ppp2r1a, Ptgds, Ptprn, Rtn3, Serpine2, Smn1, Tagln3, Wdr47 (PMID 12237329)
- Rgs7 (PMID 27578457)

The compound results in increased expression of mRNA:
- Cdk14, Cited2, Gck, Hspb3, Mapt, Myc, Ntn1, Perp, Rfc1, S1pr3, Traf5, Trim8, Vps26c, Znrf1 (PMID 12237329)

The compound results in decreased expression of protein:
- Bcl2, Ccnd2 (PMID 26967640)

The compound results in increased expression of protein:
- Cited2, Gck (PMID 12237329)

The compound binds to protein:
- Cnr1 (PMID 26052038)
- Cnr2 (PMID 10688601)

The compound affects the expression of mRNA:
- Arg1 (PMID 30184259)

The compound results in increased cleavage of protein:
- Casp3 (PMID 26967640)

The compound affects the localization of protein:
- Cnr1 (PMID 27513693)

The compound results in increased degradation of protein:
- Cnr1 (PMID 27305347)

Interactions in context:
- the compound inhibits the reaction [Bleomycin results in increased expression of ACTA2 mRNA] (PMID 31901889)
- the compound inhibits the reaction [Bleomycin results in increased expression of ACTA2 protein] (PMID 31901889)
- the compound inhibits the reaction [APP alternative form results in increased expression of IL6 mRNA] (PMID 21350020)
- AM6545 inhibits the reaction [the compound affects the expression of ARG1 mRNA] (PMID 30184259)
- [the compound co-treated with Dextran Sulfate] results in decreased expression of CLDN1 protein (PMID 27920472)
- the compound binds to and results in increased activity of CNR1 protein (PMID 12560108, 30165669)
- [the compound binds to and results in increased activity of CNR1 protein] which results in increased expression of FOS protein (PMID 12560108)
- 6-methyl-3-(2-nitro-1-(thiophen-2-yl)propyl)-2-phenyl-1H-indole promotes the reaction [the compound binds to CNR1 protein] (PMID 26052038)
- CNR1 protein mutant form affects the susceptibility to the compound (PMID 30629988)
- CNR1 protein results in increased susceptibility to the compound (PMID 29730318)
- CNRIP1 protein inhibits the reaction [the compound affects the localization of CNR1 protein] (PMID 27513693)
- the compound binds to and results in increased activity of CNR2 protein (PMID 27194477)
- [Acetaminophen co-treated with the compound] results in decreased expression of FAAH mRNA (PMID 30165669)
- the compound inhibits the reaction [amyloid beta-protein (25-35) affects the localization of GJA1 protein] (PMID 27757991)
- GPR55 protein affects the susceptibility to the compound (PMID 31877572)
- the compound inhibits the reaction [1-Methyl-4-phenyl-1,2,3,6-tetrahydropyridine results in increased expression of GRIN1 protein] (PMID 28092019)
- the compound promotes the reaction [lipopolysaccharide, Escherichia coli O111 B4 results in increased expression of IL10 protein] (PMID 32385136)
- the compound inhibits the reaction [amyloid beta-protein (25-35) results in increased secretion of IL1B protein] (PMID 27757991)
- the compound inhibits the reaction [Dextran Sulfate results in increased expression of IL6 protein] (PMID 27920472)
- the compound results in decreased phosphorylation of and results in decreased activity of KDR protein (PMID 15313899)
- fumonisin B1 inhibits the reaction [the compound results in decreased phosphorylation of and results in decreased activity of KDR protein] (PMID 15313899)
- MGLL protein affects the susceptibility to the compound (PMID 21911610)
- the compound inhibits the reaction [Dextran Sulfate results in increased activity of MPO protein] (PMID 27920472)
- [Acetaminophen co-treated with the compound] results in decreased expression of NTRK2 mRNA (PMID 30165669)
- the compound inhibits the reaction [Isoproterenol results in increased expression of SLC6A1 protein] (PMID 30170018)
- [Acetaminophen co-treated with the compound] results in decreased expression of SYP mRNA (PMID 30165669)
- the compound inhibits the reaction [Bleomycin results in increased expression of TGFB1 mRNA] (PMID 31901889)
- the compound inhibits the reaction [1-Methyl-4-phenyl-1,2,3,6-tetrahydropyridine results in decreased expression of TH protein] (PMID 28092019)
- the compound inhibits the reaction [amyloid beta-protein (25-35) results in increased secretion of TNF protein] (PMID 27757991)
- the compound inhibits the reaction [Bleomycin results in increased expression of TNF mRNA] (PMID 31901889)
- the compound inhibits the reaction [Dextran Sulfate results in increased expression of TNF protein] (PMID 27920472)
- TRPA1 results in increased susceptibility to the compound (PMID 18234885)
- the compound results in decreased expression of and results in decreased secretion of VEGFA protein (PMID 15313899)
- fumonisin B1 inhibits the reaction [the compound results in decreased expression of and results in decreased secretion of VEGFA protein] (PMID 15313899)
- Rimonabant inhibits the reaction [the compound results in decreased expression of and results in decreased secretion of VEGFA protein] (PMID 15313899)
- SR 144528 inhibits the reaction [the compound results in decreased expression of and results in decreased secretion of VEGFA protein] (PMID 15313899)

Effects on cell and tissue processes:
- [the compound binds to and results in increased activity of CNR2 protein] inhibits the reaction [Colforsin results in increased activation of adenylate cyclase activity], in HEK293 Cells (PMID 27194477)
- [the compound binds to and results in increased activity of CNR2 protein] inhibits the reaction [[Colforsin results in increased activation of adenylate cyclase activity] which results in increased abundance of Cyclic AMP], in HEK293 Cells (PMID 27194477)
- [the compound binds to and results in increased activity of CNR2 protein] which results in increased adenylate cyclase-inhibiting G protein-coupled acetylcholine receptor signaling pathway, in HEK293 Cells (PMID 27194477)
- the compound inhibits the reaction [[amyloid beta-protein (25-35) results in increased ATP export] which results in increased secretion of Adenosine Triphosphate], in Hippocampus, Astrocytes (PMID 27757991)
- the compound inhibits the reaction [[glyceryl 2-arachidonate results in increased ATP export] which results in increased secretion of Adenosine Triphosphate], in Hippocampus, Astrocytes (PMID 27757991)
- the compound inhibits the reaction [[methanandamide results in increased ATP export] which results in increased secretion of Adenosine Triphosphate], in Hippocampus, Astrocytes (PMID 27757991)
- the compound results in decreased axonogenesis involved in innervation, in Somatosensory Cortex, Neurons (PMID 27358460)
- the compound results in decreased behavioral response to chemical pain, in Foot (PMID 30629988)
- [the compound results in decreased behavioral response to chemical pain] which results in decreased response to cisplatin, in Foot (PMID 30629988)
- CNR1 protein mutant form affects the reaction [[the compound results in decreased behavioral response to chemical pain] which results in decreased response to cisplatin], in Foot (PMID 30629988)
- the compound promotes the reaction [Morphine results in decreased behavioral response to formalin induced pain], in Foot (PMID 31218677)
- the compound results in decreased behavioral response to formalin induced pain, in Foot (PMID 30629988, 31218677)
- CNR1 protein mutant form affects the reaction [the compound results in decreased behavioral response to formalin induced pain], in Foot (PMID 30629988)
- Morphine promotes the reaction [the compound results in decreased behavioral response to formalin induced pain], in Foot (PMID 31218677)
- Rimonabant inhibits the reaction [the compound promotes the reaction [Morphine results in decreased behavioral response to formalin induced pain]], in Foot (PMID 31218677)
- Rimonabant inhibits the reaction [Morphine promotes the reaction [the compound results in decreased behavioral response to formalin induced pain]], in Foot (PMID 31218677)
- the compound results in decreased behavioral response to pain, in Body Regions (PMID 31877572)
- the compound results in decreased behavioral response to pain, in Tail (PMID 27535976, 28442584, 28807673)
- the compound results in decreased behavioral response to pain, in Extremities (PMID 27305347)
- [the compound results in increased response to organic substance] inhibits the reaction [the compound results in decreased behavioral response to pain], in Extremities (PMID 27305347)
- 4-(3-3,4-p-menthadien-(1,8)-yl)olivetol inhibits the reaction [the compound results in decreased behavioral response to pain], in Tail (PMID 28807673)
- AM 251 inhibits the reaction [the compound results in decreased behavioral response to pain], in Body Regions (PMID 31877572)
- BECN2 protein promotes the reaction [[the compound results in increased response to organic substance] inhibits the reaction [the compound results in decreased behavioral response to pain]], in Extremities (PMID 27305347)
- Cannabidiol inhibits the reaction [the compound results in decreased behavioral response to pain], in Tail (PMID 28807673)
- CNR1 gene mutant form inhibits the reaction [the compound results in decreased behavioral response to pain], in Tail (PMID 27535976)
- CNR1 protein affects the reaction [the compound results in decreased behavioral response to pain], in Body Regions (PMID 31877572)
- ginsenoside Rg2 inhibits the reaction [[the compound results in increased response to organic substance] inhibits the reaction [the compound results in decreased behavioral response to pain]], in Extremities (PMID 27305347)
- GPR55 protein affects the reaction [the compound results in decreased behavioral response to pain], in Body Regions (PMID 31877572)
- iodopravadoline inhibits the reaction [the compound results in decreased behavioral response to pain], in Body Regions (PMID 31877572)
- metarrestin inhibits the reaction [[the compound results in increased response to organic substance] inhibits the reaction [the compound results in decreased behavioral response to pain]], in Extremities (PMID 27305347)
- Rimonabant inhibits the reaction [the compound results in decreased behavioral response to pain], in Tail (PMID 28442584)
- the compound affects cAMP metabolic process, in Frontal Lobe (PMID 30170018)
- the compound affects cAMP metabolic process, in Trigeminal Ganglion, Cells, Cultured (PMID 30633953)
- [the compound affects cAMP metabolic process] which results in decreased abundance of Cyclic AMP, in Frontal Lobe (PMID 30170018)
- [the compound affects cAMP metabolic process] which results in decreased abundance of Cyclic AMP, in Trigeminal Ganglion, Cells, Cultured (PMID 30633953)
- the compound inhibits the reaction [[Colforsin affects cAMP metabolic process] which results in increased abundance of Cyclic AMP], in Trigeminal Ganglion, Cells, Cultured (PMID 30633953)
- the compound inhibits the reaction [[Isoproterenol affects cAMP metabolic process] which results in increased abundance of Cyclic AMP], in Frontal Lobe (PMID 30170018)
- the compound inhibits the reaction [Carbachol affects chemical synaptic transmission, postsynaptic], in CA1 Region, Hippocampal (PMID 30334291)
- [the compound results in decreased hippocampal interneuron differentiation] which results in decreased dendrite arborization, in Hippocampus, Interneurons (PMID 26976041)
- the compound inhibits the reaction [[1-Methyl-4-phenyl-1,2,3,6-tetrahydropyridine affects dopamine metabolic process] which results in decreased abundance of Dopamine], in Corpus Striatum (PMID 28092019)
- the compound inhibits the reaction [[1-Methyl-4-phenyl-1,2,3,6-tetrahydropyridine affects dopamine metabolic process] which results in decreased abundance of Dopamine], in Substantia Nigra (PMID 28092019)
- the compound results in increased dynamin family protein polymerization involved in membrane fission, in Neural Stem Cells, Cell Line, Tumor (PMID 27513693)
- [the compound results in increased dynamin family protein polymerization involved in membrane fission] which affects the localization of CNR1 protein, in Neural Stem Cells, Cell Line, Tumor (PMID 27513693)
- CNRIP1 protein inhibits the reaction [the compound results in increased dynamin family protein polymerization involved in membrane fission], in Neural Stem Cells, Cell Line, Tumor (PMID 27513693)
- CNRIP1 protein inhibits the reaction [[the compound results in increased dynamin family protein polymerization involved in membrane fission] which affects the localization of CNR1 protein], in Neural Stem Cells, Cell Line, Tumor (PMID 27513693)
- N'-(3,4-dihydroxybenzylidene)-3-hydroxy-2-naphthahydrazide inhibits the reaction [the compound results in increased dynamin family protein polymerization involved in membrane fission], in Neural Stem Cells, Cell Line, Tumor (PMID 27513693)
- N'-(3,4-dihydroxybenzylidene)-3-hydroxy-2-naphthahydrazide inhibits the reaction [[the compound results in increased dynamin family protein polymerization involved in membrane fission] which results in increased positive regulation of G protein-coupled receptor internalization], in Neural Stem Cells, Cell Line, Tumor (PMID 27513693)
- N'-(3,4-dihydroxybenzylidene)-3-hydroxy-2-naphthahydrazide inhibits the reaction [[[the compound results in increased dynamin family protein polymerization involved in membrane fission] which results in increased positive regulation of G protein-coupled receptor internalization] which affects the localization of CNR1 protein], in Neural Stem Cells, Cell Line, Tumor (PMID 27513693)
- the compound affects fatty acid derivative metabolic process, in Hippocampus (PMID 27578457)
- [the compound affects fatty acid derivative metabolic process] which results in increased abundance of anandamide, in Hippocampus (PMID 27578457)
- the compound inhibits the reaction [Isoproterenol results in increased gamma-aminobutyric acid import], in Frontal Lobe (PMID 30170018)
- the compound inhibits the reaction [amyloid beta-protein (25-35) results in decreased gap junction hemi-channel activity], in Cerebral Cortex, Astrocytes, Cells, Cultured (PMID 27757991)
- the compound results in increased glucose import, in Hippocampus (PMID 26976670)
- [the compound results in increased glucose import] which results in increased import of Glucose, in Hippocampus (PMID 26976670)
- iodopravadoline inhibits the reaction [[the compound results in increased glucose import] which results in increased import of Glucose], in Hippocampus (PMID 26976670)
- the compound inhibits the reaction [[amyloid beta-protein (25-35) results in increased glutamate secretion] which results in increased secretion of Glutamic Acid], in Hippocampus, Astrocytes (PMID 27757991)
- the compound inhibits the reaction [[glyceryl 2-arachidonate results in increased glutamate secretion] which results in increased secretion of Glutamic Acid], in Hippocampus, Astrocytes (PMID 27757991)
- the compound inhibits the reaction [[methanandamide results in increased glutamate secretion] which results in increased secretion of Glutamic Acid], in Hippocampus, Astrocytes (PMID 27757991)
- barium chloride inhibits the reaction [[CNR1 protein results in increased susceptibility to the compound] which results in increased G-protein activated inward rectifier potassium channel activity], in Pituitary Gland, Cell Line, Tumor (PMID 29730318)
- [CNR1 protein results in increased susceptibility to the compound] which results in increased G-protein activated inward rectifier potassium channel activity, in Pituitary Gland, Cell Line, Tumor (PMID 29730318)
- Rimonabant inhibits the reaction [[CNR1 protein results in increased susceptibility to the compound] which results in increased G-protein activated inward rectifier potassium channel activity], in Pituitary Gland, Cell Line, Tumor (PMID 29730318)
- tertiapin inhibits the reaction [[CNR1 protein results in increased susceptibility to the compound] which results in increased G-protein activated inward rectifier potassium channel activity], in Pituitary Gland, Cell Line, Tumor (PMID 29730318)
- [Acetaminophen co-treated with the compound] results in decreased habituation (PMID 30165669)
- the compound results in increased heat dissipation, in Body Regions (PMID 28442584, 30629988, 31877572)
- AM 251 inhibits the reaction [the compound results in increased heat dissipation], in Body Regions (PMID 31877572)
- CNR1 protein affects the reaction [the compound results in increased heat dissipation], in Body Regions (PMID 31877572)
- GPR55 protein affects the reaction [the compound results in increased heat dissipation], in Body Regions (PMID 31877572)
- Rimonabant inhibits the reaction [the compound results in increased heat dissipation], in Body Regions (PMID 28442584)
- the compound results in decreased hippocampal interneuron differentiation, in Hippocampus, Interneurons (PMID 26976041)
- [the compound results in decreased hippocampal interneuron differentiation] inhibits the reaction [Endocannabinoids results in increased negative regulation of neurotransmitter secretion], in Interneurons, GABAergic Neurons, Presynaptic Terminals (PMID 26976041)
- [the compound results in decreased hippocampal interneuron differentiation] inhibits the reaction [[Endocannabinoids results in increased negative regulation of neurotransmitter secretion] which results in decreased inhibitory postsynaptic potential], in CA1 Region, Hippocampal, Pyramidal Cells (PMID 26976041)
- [the compound results in decreased hippocampal interneuron differentiation] which affects social behavior, in Hippocampus, Interneurons (PMID 26976041)
- [the compound results in decreased hippocampal interneuron differentiation] which results in decreased activity of CNR1 protein, in Hippocampus, Interneurons (PMID 26976041)
- [[the compound results in decreased hippocampal interneuron differentiation] which results in decreased activity of CNR1 protein] which results in decreased susceptibility to the compound, in Hippocampus (PMID 26976041)
- [[the compound results in decreased hippocampal interneuron differentiation] which results in decreased activity of CNR1 protein] which results in decreased susceptibility to AM 251, in Hippocampus (PMID 26976041)

Compound: (3R)-((2,3-dihydro-5-methyl-3-((4-morpholinyl)methyl)pyrrolo-(1,2,3-de)-1,4-benzoxazin-6-yl)(1-naphthalenyl))methanone (MeSH C070417)
